LncRNAs regulate the tumor characteristics apoptosis (a), invasion and metastasis (b), and metabolism (c) by regulating the UPR
Interplay between endoplasmic reticulum stress and non-coding RNAs in cancer. Tianming Zhao, et al. J Hematol Oncol. 2020;13:163. PMC7709275, Fig. 5

LncRNAs regulate the tumor characteristics apoptosis (a), invasion and metastasis (b), and metabolism (c) by regulating the UPR. a FOXD3-AS1 could competitively bind to let-7e-5p to regulate RCN1. Silencing FOXD3-AS1 or upregulating let-7e-5p increased the expression profiles of GRP78, CHOP, and ATF4, consequently promoting ER stress-induced apoptosis. MEG3 increased the expression of ER stress-related proteins, including GRP78, IRE1, PERK, ATF6, and CHOP, consequently inhibiting growth and induce the apoptosis of cancer cells. In addition, MEG3 competitively combines with miR-7-5p or miR-103a-3p to promote ER stress-mediated apoptosis. Ectopic expression of lincRNA-p21 activates ER stress by inducing the expression of IRE1, CHOP, and GRP78 and upregulating the PERK phosphorylation level. Sorafenib also could increase the expression of lincRNA-p21 to induce ER stress-mediated apoptosis. Overexpression of CASC2 increases the stability of PERK mRNA, which triggers the PERK/eIF2α/CHOP pathway and promotes radiation-induced apoptosis. b NORAD may act as a sponge for miR‐205 and reduce the transcriptional repression of the miR-205 target gene EGLN2. NORAD silencing can inhibit UPR-related gene expression including that of GRP78, CHOP, and eIF2α. Downregulation of NORAD also restrained malignant melanoma cell migration and invasion. Overexpression of NEAT1 promote expression of the UPR-related proteins IRE1, XBP-1, and CHOP. Resveratrol attenuates the effects of NEAT1 on inducing ER stress. LUCRC can regulate Bip expression and induce the splicing of XBP1 from XBP1u (unspliced) to XBP1s (spliced), resulting in activation of UPR to promote tumor progression. c OR3A4 functions as a sponge for miR-1207-5p, modulating the target gene glucose-6-phosphate dehydrogenase (G6PD). Knockdown of OR3A4 inhibits the expression of G6PD, blocks the pentose phosphate pathway, and significantly reduces the level of nicotinamide adenine dinucleotide phosphate (NADPH). This abnormal metabolic pathway upregulates the redox state content, which increases the expression of PERK and IRE1 in osteosarcoma cells

Candidate Homo sapiens genes, from OCR of the figure and alias matching: FOXD3-AS1, RCN1, ATF6, EIF2A, ATF4, CASC2, NORAD, NEAT1, EGLN2, G6PD
